hydrogen sulfide biosynthesis II (mammalian) (MetaCyc pathway; reactions matched in BKMS-react)

- cystathionine gamma-lyase (EC 4.4.1.1) [Homo sapiens CTH; Mus musculus Cth; Saccharomyces cerevisiae S288C CYS3; Arabidopsis thaliana DES1; Bacillus subtilis subsp. subtilis str. 168 mccB]; methionine gamma-lyase (EC 4.4.1.11) [Arabidopsis thaliana MGL]; homocysteine desulfhydrase (EC 4.4.1.2) [Homo sapiens CTH; Mus musculus Cth; Bacillus subtilis subsp. subtilis str. 168 mccB]: L-homocysteine + H2O = sulfide + NH3 + 2-oxobutanoate
   note: multi-step reaction (see R08633+R08637); natural substrates, multi-step reaction
   ids: KEGG R01283; MetaCyc HOMOCYSTEINE-DESULFHYDRASE-RXN; SABIO-RK 1499,7311; BRENDA BR3441,BS368485
- cystathionine beta-synthase (EC 4.2.1.22) [Homo sapiens CBS; Mus musculus Cbs; Saccharomyces cerevisiae S288C CYS4]; cystathionine gamma-lyase (EC 4.4.1.1) [Homo sapiens CTH; Mus musculus Cth; Saccharomyces cerevisiae S288C CYS3; Arabidopsis thaliana DES1; Bacillus subtilis subsp. subtilis str. 168 mccB]; cysteine synthase (EC 2.5.1.47) [Saccharomyces cerevisiae S288C MET17, MCY1, HSU1; Escherichia coli K-12 cysK, cysM; Arabidopsis thaliana DES1, CYSC1, CYSD1, CYSD2, OASA1, OASC, OASB; Bacillus subtilis subsp. subtilis str. 168 cysK, ytkP]: L-cysteine + L-homocysteine = L-cystathionine + H2S
   note: natural substrates
   ids: MetaCyc RXN66-562; SABIO-RK 7280; BRENDA BS409645
- cystathionine gamma-lyase (EC 4.4.1.1) [Homo sapiens CTH; Mus musculus Cth; Saccharomyces cerevisiae S288C CYS3; Arabidopsis thaliana DES1; Bacillus subtilis subsp. subtilis str. 168 mccB]; no enzyme assigned: L-homocysteine + L-homocysteine = L-homolanthionine + H2S
   note: natural substrates
   ids: MetaCyc RXN-14632; SABIO-RK 13946; BRENDA BS412268
- cystathionine gamma-lyase (EC 4.4.1.1) [Homo sapiens CTH; Mus musculus Cth; Saccharomyces cerevisiae S288C CYS3; Arabidopsis thaliana DES1; Bacillus subtilis subsp. subtilis str. 168 mccB]; methionine gamma-lyase (EC 4.4.1.11) [Arabidopsis thaliana MGL]; cysteine-S-conjugate beta-lyase (EC 4.4.1.13) [Homo sapiens KYAT1, KYAT3; Mus musculus Kyat1, Kyat3; Saccharomyces cerevisiae S288C IRC7, STR3; Escherichia coli K-12 malY, metC; Arabidopsis thaliana At3g57050; Bacillus subtilis subsp. subtilis str. 168 patB, metC]; L-cysteine desulfidase (EC 4.4.1.28) [Escherichia coli K-12 metC; Arabidopsis thaliana LCD]; dimethylpropiothetin dethiomethylase (EC 4.4.1.3): L-cysteine + H2O = sulfide + NH3 + pyruvate
   note: natural substrates
   ids: KEGG R00782; MetaCyc LCYSDESULF-RXN; SABIO-RK 1131; BRENDA BR51143
- cystathionine beta-synthase (EC 4.2.1.22) [Homo sapiens CBS; Mus musculus Cbs; Saccharomyces cerevisiae S288C CYS4]; cystathionine gamma-lyase (EC 4.4.1.1) [Homo sapiens CTH; Mus musculus Cth; Saccharomyces cerevisiae S288C CYS3; Arabidopsis thaliana DES1; Bacillus subtilis subsp. subtilis str. 168 mccB]; cysteine synthase (EC 2.5.1.47) [Saccharomyces cerevisiae S288C MET17, MCY1, HSU1; Escherichia coli K-12 cysK, cysM; Arabidopsis thaliana DES1, CYSC1, CYSD1, CYSD2, OASA1, OASC, OASB; Bacillus subtilis subsp. subtilis str. 168 cysK, ytkP]: L-cysteine + L-cysteine = H2S + L-lanthionine
   note: natural substrates
   ids: MetaCyc RXN66-534; BRENDA BS412246
- cystathionine beta-synthase (EC 4.2.1.22) [Homo sapiens CBS; Mus musculus Cbs; Saccharomyces cerevisiae S288C CYS4]; cysteine synthase (EC 2.5.1.47) [Saccharomyces cerevisiae S288C MET17, MCY1, HSU1; Escherichia coli K-12 cysK, cysM; Arabidopsis thaliana DES1, CYSC1, CYSD1, CYSD2, OASA1, OASC, OASB; Bacillus subtilis subsp. subtilis str. 168 cysK, ytkP]; O-acetylhomoserine aminocarboxypropyltransferase (EC 2.5.1.49) [Saccharomyces cerevisiae S288C MET17, HSU1]: L-Serine + HS- = Cysteine + OH-
   note: natural substrates
   ids: KEGG R00891; MetaCyc RXN-19038; SABIO-RK 1214; BRENDA BS1928
Gene names in square brackets are Swiss-Prot proteins with that EC number.